ZYX: innate immunity interactions
Curated in InnateDB. Organism: Homo sapiens.

IL7R interacts with ZYX (physical association). anti bait coimmunoprecipitation, CD4-positive helper T cell, PMID 20167604
YWHAG interacts with ZYX (physical association). coimmunoprecipitation, kidney cell line, PMID 17572661